microRNA: bta-miR-92b
Species: Bos taurus
Database: miRTarBase
Content: experimentally tested microRNA to target interactions; genes are those of the organism named

Repressed targets with strong evidence (1):
- PTEN (phosphatase and tensin homolog): Luciferase reporter assay, Western blotting, Immunoprecipitaion (IP), Immunofluorescence, qRT-PCR (site CTAGAAAATTTGTGCAATA); PMID 33867846
